Reaction: glycolithocholate 3-sulfate + H2O = H(+) + sulfate + glycolithocholate
Mass and charge balanced.

The same reaction in each source database:
- BiGG: H+ + Sulfate + Glycolithocholate = H2O H2O + Sulfoglycolithocholate(2-)
- VMH: Water + sulfoglycolithocholate(2-) => h + sulfate + glycolithocholate

Names: Steryl-Sulfatase

Source identifiers: BiGG HMR_1847, VMH HMR_1847
MetaNetX MNXR158459
